HOXB13
Type: protein
Organism: Homo sapiens
Identifier: Q92826
Protein name: Homeobox protein Hox-B13

Curated causal relations that act on it:
- DNMT3B (DNA (cytosine-5)-methyltransferase 3B) represses the expression of HOXB13 by transcriptional regulation (indirect).
  Evidence (PMID 22808286; Homo sapiens, prostate cancer cell line): EZH2 recruited DNMT3b to HOXB13 promoter to form a repression complex.
- EZH2 (Histone-lysine N-methyltransferase EZH2) represses the expression of HOXB13 by transcriptional regulation (indirect).
  Evidence (PMID 22808286; Homo sapiens, prostate cancer cell line): EZH2 recruited DNMT3b to HOXB13 promoter to form a repression complex.
- HDAC4 (Histone deacetylase 4) represses the expression of HOXB13 by transcriptional regulation (indirect).
  Evidence (PMID 19013255; Homo sapiens): Recruitment of HDAC4 by transcription factor YY1 represses HOXB13 to affect cell growth in AR-negative prostate cancers.
- YY1 (Transcriptional repressor protein YY1) represses the expression of HOXB13 by transcriptional regulation (indirect).
  Evidence (PMID 19013255; Homo sapiens, prostate gland cancer cell): Recruitment of HDAC4 by transcription factor YY1 represses HOXB13 to affect cell growth in AR-negative prostate cancers.